MNXR147601: Secondary-alcohol:oxygen oxidoreductase

Reaction: Secondary alcohol (MNXM728686) + O2 (MNXM735438) = H2O2 (MNXM732620) + Ketone (MNXM736420)
Mass and charge balanced.
Compounds:
- Secondary alcohol (MNXM728686; seedM:cpd11679), CH2O*2, charge 0, SMILES [*]C([*])([H])O[H]
- O2 (MNXM735438; chebi:15379), O2, charge 0, SMILES O=O
- H2O2 (MNXM732620; chebi:16240), H2O2, charge 0, SMILES [H]OO[H]
- Ketone (MNXM736420; seedM:cpd11733), CO*2, charge 0, SMILES [*]C([*])=O
EC numbers: 1.1.3.18 (secondary-alcohol oxidase)

The same reaction in each source database:
- ModelSEED rxn06147 (Secondary-alcohol:oxygen oxidoreductase; R02277): O2 + Secondary alcohol = H2O2 + Ketone
